STK17B (serine/threonine kinase 17b)
Homo sapiens, iPTMnet

Substrates (phosphorylation sites) (2):
- RPS6KB1 (ribosomal protein S6 kinase B1): T412 (neXtProt); PMID 19342653
- STK17B (serine/threonine kinase 17b): S10 (neXtProt); S12 (neXtProt); PMID 12966074, 17182616
